F-box protein 3
Class: enzyme
Family: E3 ubiquitin ligase components
Genes: human FBXO3; mouse Fbxo3; rat Fbxo3

Ligands:
- BC-1215 (inhibitor, inhibition; pIC50 5.6; human)